MMP14-TIMP2 complex
Homo sapiens, CORUM

Synonyms: Mt-MMP-1-TIMP-2 complex
Functions: extracellular matrix organization
Cell line: CHO1 cells
Purification: molecular sieving
Reference: PMID 8665498

Subunits (2):
- MMP14 (matrix metallopeptidase 14): Matrix metalloproteinase-14
- TIMP2 (TIMP metallopeptidase inhibitor 2): Metalloproteinase inhibitor 2
